MNXR181258: alcohol dehydrogenase [NAD(P)+]

Reaction: (5S,9S,10S)-drim-7-en-11-ol + NADP(+) = NADPH + (+)-artemisinic aldehyde
Not balanced or not checked.
Compounds:
- (5S,9S,10S)-drim-7-en-11-ol (MNXM5139; chebi:61148), C15H26O, charge 0, SMILES CC1=CC[C@H]2C(C)(C)CCC[C@]2(C)[C@H]1CO
- NADP(+) (MNXM5; chebi:58349), C21H25N7O17P3, charge -3, SMILES NC(=O)C1=CC=C[N+]([C@@H]2O[C@H](COP(=O)([O-])OP(=O)([O-])OC[C@H]3O[C@@H](N4C=NC5=C4N=CN=C5N)[C@H](OP(=O)([O-])[O-])[C@@H]3O)[C@@H](O)[C@H]2O)=C1
- NADPH (MNXM738702; chebi:57783), C21H26N7O17P3, charge -4, SMILES NC(=O)C1=CN([C@@H]2O[C@H](COP(=O)([O-])OP(=O)([O-])OC[C@H]3O[C@@H](N4C=NC5=C4N=CN=C5N)[C@H](OP(=O)([O-])[O-])[C@@H]3O)[C@@H](O)[C@H]2O)C=CC1
- (+)-artemisinic aldehyde (MNXM8320; chebi:64688), C15H22O, charge 0, SMILES C=C(C=O)[C@@H]1CC[C@@H](C)[C@@H]2CCC(C)=C[C@@H]21
EC numbers: 1.1.1.71 (alcohol dehydrogenase [NAD(P)(+)])

The same reaction in each source database:
- ModelSEED rxn35922 (alcohol dehydrogenase [NAD(P)+]; ALCOHOL-DEHYDROGENASE-NADP+-RXN.c.metaexp.CPD-12875_CPD-7557_NADP_NADPH; alcohol dehydrogenase [NAD(P)]; alcohol:NAD(P)+ oxidoreductase; aldehyde reductase (NADPH/NADH); retinal reductase): NADP + Drimenol = NADPH + 3 H+ + artemisinic aldehyde
